Reaction: sedoheptulose-7-phosphate:D-glyceraldehyde-3-phosphate glyceronetransferase
KEGG reaction R01827

[Equation]
Sedoheptulose 7-phosphate + D-Glyceraldehyde 3-phosphate <=> D-Erythrose 4-phosphate + beta-D-Fructose 6-phosphate

[Compounds]
- D-Glyceraldehyde 3-phosphate (C00118, C3H7O6P)
- D-Erythrose 4-phosphate (C00279, C4H9O7P)
- beta-D-Fructose 6-phosphate (C05345, C6H13O9P)
- Sedoheptulose 7-phosphate (C05382, C7H15O10P)

[Substrate-product pairs]
- D-Glyceraldehyde 3-phosphate / beta-D-Fructose 6-phosphate (RC00439)
- D-Erythrose 4-phosphate / Sedoheptulose 7-phosphate (RC00604)

[Enzymes]
- transaldolase (EC 2.2.1.2)

[Orthologs]
- transaldolase (TALDO1, talB, K00616): human TALDO1; budding yeast NQM1, TAL1; Arabidopsis AT1G12230, TRA2; E. coli talB, talA
- transaldolase / glucose-6-phosphate isomerase (tal-pgi, K13810)

[Cross-references]
- RHEA: 17056
